# HHEX (hematopoietically expressed homeobox)

Organism: Homo sapiens
Source: CollecTRI2
Regulator class: DNA-binding transcription factor
Content: signed links from curated resources and from text mining of abstracts (ExTRI2); counts in brackets are statements of an increase or a decrease

Activated targets (43):
- ACTA2 (actin alpha 2, smooth muscle): GEREDB; PMID 15242862
- AFP (alpha fetoprotein): ExTRI2 (4 up, 0 down); PMID 20063280, 21102561
- ARC (activity regulated cytoskeleton associated protein): ExTRI2; PMID 33064924
- BCL2 (BCL2 apoptosis regulator): ExTRI2 (2 up, 1 down); PMID 32601467, 21656028, 32090320
- BTG1 (BTG anti-proliferation factor 1): ExTRI2; PMID 33490685
- CCNB2 (cyclin B2): ExTRI2; PMID 27965937
- CCND2 (cyclin D2): ExTRI2; PMID 27965937
- CDH1 (cadherin 1): ExTRI2; PMID 28134934
- CDK2 (cyclin dependent kinase 2): ExTRI2; PMID 27965937
- CDK6 (cyclin dependent kinase 6): ExTRI2; PMID 27965937
- CEBPA (CCAAT enhancer binding protein alpha): ExTRI2; PMID 20063280
- CYP4F3 (cytochrome P450 family 4 subfamily F member 3): ExTRI2 (2 up, 0 down); PMID 21102561, 22068426
- EGR1 (early growth response 1): ExTRI2; PMID 11795310
- ENG (endoglin): ExTRI2 (3 up, 1 down); PMID 24240683, 26877867, 34321041, 32019914, 12588764
- FOXE1 (forkhead box E1): ExTRI2; PMID 32941925
- GGH (gamma-glutamyl hydrolase): ExTRI2 (2 up, 0 down); PMID 10754475, 14594107
- GH1 (growth hormone 1): ExTRI2 (2 up, 0 down); PMID 9025712
- HNF4A (hepatocyte nuclear factor 4 alpha): ExTRI2, TRRUST, DoRothEA_A (3 up, 0 down); PMID 22068426, 17580084
- ICAM1 (intercellular adhesion molecule 1): ExTRI2; PMID 36700427
- INS (insulin): ExTRI2; PMID 19502414, 14594107, 18544707
- ISYNA1 (inositol-3-phosphate synthase 1): ExTRI2; PMID 11795310
- MSX1 (msh homeobox 1): ExTRI2; PMID 28151996
- MYH10 (myosin heavy chain 10): ExTRI2, GEREDB (6 up, 0 down); PMID 11139473, 11795310
- NKX2-1 (NK2 homeobox 1): ExTRI2; PMID 32941925
- NKX6-1 (NK6 homeobox 1): ExTRI2 (3 up, 0 down); PMID 37248264
- ONECUT1 (one cut homeobox 1): ExTRI2 (2 up, 0 down); PMID 17580084, 37248264
- ONECUT3 (one cut homeobox 3): ExTRI2; PMID 37248264
- PAX8 (paired box 8): ExTRI2; PMID 32941925
- PDGFA (platelet derived growth factor subunit A): ExTRI2; PMID 11795310
- PKLR (pyruvate kinase L/R): GEREDB; PMID 16146628
- POMC (proopiomelanocortin): ExTRI2; PMID 14594107
- PPARG (peroxisome proliferator activated receptor gamma): ExTRI2; PMID 33677034
- PRL (prolactin): ExTRI2; PMID 14594107
- PTF1A (pancreas associated transcription factor 1a): ExTRI2 (3 up, 0 down); PMID 37248264
- SERPINE1 (serpin family E member 1): ExTRI2; PMID 11795310
- SKI (SKI proto-oncogene): ExTRI2; PMID 32601467
- SLC5A5 (solute carrier family 5 member 5): ExTRI2, TRRUST (3 up, 0 down); PMID 16854221, 37302518
- SLC9A3 (solute carrier family 9 member A3): ExTRI2; PMID 26041446
- SST (somatostatin): ExTRI2; PMID 24736842
- TAGLN (transgelin): ExTRI2, GEREDB, NTNU Curated (6 up, 0 down); PMID 15242862
- TLE3 (TLE family member 3, transcriptional corepressor): ExTRI2; PMID 37302518
- TP53 (tumor protein p53): ExTRI2; PMID 21656028
- VCAM1 (vascular cell adhesion molecule 1): ExTRI2; PMID 36700427

Repressed targets (29):
- BCHE (butyrylcholinesterase): ExTRI2; PMID 24884823
- CASP3 (caspase 3): ExTRI2; PMID 27965937
- TEK (TEK receptor tyrosine kinase): ExTRI2; PMID 12588764
- CASP2 (caspase 2): ExTRI2; PMID 27965937
- TIE1 (tyrosine kinase with immunoglobulin like and EGF like domains 1): ExTRI2; PMID 12588764
- NOS2 (nitric oxide synthase 2): GEREDB; PMID 18275839
- FLT1 (fms related receptor tyrosine kinase 1): ExTRI2, NTNU Curated (0 up, 4 down); PMID 22844093, 22874537, 20176809, 27151212
- CTLA4 (cytotoxic T-lymphocyte associated protein 4): ExTRI2; PMID 31792183
- CER1 (cerberus 1, DAN family BMP antagonist): ExTRI2, GEREDB (1 up, 1 down); PMID 10804173, 24585688
- BCL6 (BCL6 transcription repressor): ExTRI2; PMID 32601467
- CDC42 (cell division cycle 42): ExTRI2; PMID 34321041
- CDKN1B (cyclin dependent kinase inhibitor 1B): ExTRI2; PMID 35434453
- FOXP3 (forkhead box P3): ExTRI2 (0 up, 5 down); PMID 31792183
- NPR3 (natriuretic peptide receptor 3): ExTRI2; PMID 26740970
- JUN (Jun proto-oncogene, AP-1 transcription factor subunit): ExTRI2; PMID 21656028
- CCND1 (cyclin D1): ExTRI2; PMID 12554669
- ESM1 (endothelial cell specific molecule 1): ExTRI2, NTNU Curated (0 up, 8 down); PMID 16764824
- VEGFA (vascular endothelial growth factor A): ExTRI2, NTNU Curated (0 up, 7 down); PMID 22874537, 26877867, 20176809, 15459110, 26784346
- NRP1 (neuropilin 1): ExTRI2; PMID 12588764
- EOMES (eomesodermin): ExTRI2 (0 up, 3 down); PMID 24651531
- CDKN2A (cyclin dependent kinase inhibitor 2A): ExTRI2 (0 up, 10 down); PMID 28577303, 26728554, 35434453, 32090320, 29453249
- TXK (TXK tyrosine kinase): ExTRI2; PMID 12588764
- TLE4 (TLE family member 4, transcriptional corepressor): GEREDB; PMID 16936074
- TG (thyroglobulin): ExTRI2, NTNU Curated; PMID 10871399
- KDR (kinase insert domain receptor): ExTRI2, GEREDB, NTNU Curated (0 up, 7 down); PMID 15016828, 20176809, 15728128, 27151212, 26784346
- IL2RA (interleukin 2 receptor subunit alpha): ExTRI2; PMID 31792183
- RHOA (ras homolog family member A): ExTRI2; PMID 34321041
- ITGAV (integrin subunit alpha V): ExTRI2; PMID 12588764
- ALB (albumin): ExTRI2 (3 up, 1 down); PMID 20063280, 11027604

Targets with no sign in the literature, given a positive sign by the database's default rules (21):
- HOXA9 (homeobox A9): ExTRI2; PMID 18388181
- TLE1 (TLE family member 1, transcriptional corepressor): TRRUST; PMID 15187083
- ADA (adenosine deaminase): ExTRI2; PMID 30444912
- HNF1B (HNF1 homeobox B): ExTRI2; PMID 17580084
- ETV5 (ETS variant transcription factor 5): ExTRI2; PMID 32492700
- SLC10A1 (solute carrier family 10 member 1): ExTRI2; PMID 10915644
- FLT3 (fms related receptor tyrosine kinase 3): ExTRI2; PMID 18388181
- APP (amyloid beta precursor protein): ExTRI2; PMID 20724036
- BMP2 (bone morphogenetic protein 2): ExTRI2; PMID 21445260
- GSC (goosecoid homeobox): TFactS
- PROX1 (prospero homeobox 1): ExTRI2; PMID 30006544
- FLT4 (fms related receptor tyrosine kinase 4): ExTRI2; PMID 30006544
- MYB (MYB proto-oncogene, transcription factor): ExTRI2; PMID 32492700
- HHEX (hematopoietically expressed homeobox): NTNU Curated; PMID 12655000
- EIF4E (eukaryotic translation initiation factor 4E): ExTRI2; PMID 15657436
- RASA4 (RAS p21 protein activator 4): ExTRI2; PMID 15981272
- KIT (KIT proto-oncogene, receptor tyrosine kinase): ExTRI2; PMID 25283843
- VEGFC (vascular endothelial growth factor C): ExTRI2; PMID 30006544
- YAP1 (Yes1 associated transcriptional regulator): ExTRI2; PMID 36008411
- RHOH (ras homolog family member H): ExTRI2; PMID 32941925
- HOXA5 (homeobox A5): ExTRI2; PMID 18388181
